Elacridar
organism not stated, Comparative Toxicogenomics Database, MeSH C083501

Elacridar results in decreased activity of protein:
- ABCB1 (PMID 15860656)
